Left side:
- prostaglandin E2 1-glyceryl ester: CHEBI:90230; formula C23H38O7, charge 0; SMILES CCCCC[C@H](O)/C=C/[C@H]1[C@H](O)CC(=O)[C@@H]1C/C=C\CCCC(=O)OCC(O)CO
- H2O [water]: CHEBI:15377; formula H2O, charge 0; SMILES O
Right side:
- prostaglandin E2 [prostaglandin E2(1−)]: CHEBI:606564; formula C20H31O5, charge -1; SMILES CCCCC[C@H](O)/C=C/[C@H]1[C@H](O)CC(=O)[C@@H]1C/C=C\CCCC(=O)[O-]
- glycerol: CHEBI:17754; formula C3H8O3, charge 0; SMILES OCC(O)CO
- H(+) [hydron]: CHEBI:15378; formula H, charge 1; SMILES [H+]
Reaction SMILES (left to right): CCCCC[C@H](O)/C=C/[C@H]1[C@H](O)CC(=O)[C@@H]1C/C=C\CCCC(=O)OCC(O)CO.[H]O[H]>>CCCCC[C@H](O)/C=C/[C@H]1[C@H](O)CC(=O)[C@@H]1C/C=C\CCCC(=O)[O-].OCC(O)CO.[H+]
Status: approved, chemically balanced.

Enzymes curated in Swiss-Prot (11 proteins, 5 organisms):
- Homo sapiens (Human): CES2, Cocaine esterase (O00748; physiological direction left-to-right; experimental; PMID:21049984); LYPLA2, Acyl-protein thioesterase 2 (O95372; physiological direction left-to-right; experimental; PMID:25301951); CES1, Liver carboxylesterase 1 (P23141; physiological direction left-to-right; experimental; PMID:21049984); MGLL, Monoglyceride lipase (Q99685; physiological direction left-to-right; experimental; PMID:21049984, PMID:24368842)
- Macaca fascicularis (Crab-eating macaque) (Cynomolgus monkey): CES1, Liver carboxylesterase 1 (O46421; physiological direction left-to-right; by similarity)
- Mus musculus (Mouse): Mgll, Monoglyceride lipase (O35678; physiological direction left-to-right; by similarity); Ces1, Liver carboxylesterase 1 (Q8VCC2; physiological direction left-to-right; by similarity); Lypla2, Acyl-protein thioesterase 2 (Q9WTL7; physiological direction left-to-right; by similarity)
- Oryctolagus cuniculus (Rabbit): CES2, Cocaine esterase (P14943; physiological direction left-to-right; by similarity)
- Rattus norvegicus (Rat): Mgll, Monoglyceride lipase (Q8R431; by similarity); Lypla2, Acyl-protein thioesterase 2 (Q9QYL8; physiological direction left-to-right; by similarity)

Literature: PMID:21049984, PMID:25301951, PMID:17649977, PMID:24368842

These participants make up RHEA:48296: prostaglandin E2 1-glyceryl ester + H2O = prostaglandin E2 + glycerol + H(+)
